(R)-mevalonate biosynthesis in Methanobrevibacter smithii (strain ATCC 35061 / DSM 861 / OCM 144 / PS)

Class: Metabolic intermediate biosynthesis

Sub-pathway: (R)-mevalonate from acetyl-CoA
Step 2 of 3: Hydroxymethylglutaryl-CoA synthase, gene Msm_1561, UniProt A5UNI8, EC 2.3.3.10
  acetoacetyl-CoA + acetyl-CoA + H2O => (3S)-3-hydroxy-3-methylglutaryl-CoA + CoA + H(+) [RHEA:10188]
  Function: Catalyzes the condensation of acetyl-CoA with acetoacetyl-CoA to form 3-hydroxy-3-methylglutaryl-CoA (HMG-CoA). Functions in the mevalonate (MVA) pathway leading to isopentenyl diphosphate (IPP), a key precursor for the biosynthesis of isoprenoid compounds that are building blocks of archaeal membrane lipids.
  Evidence for the pathway: by sequence model
